# Phosphatidylethanolamine Biosynthesis PE(9D3/11D3) (SMP0030349, PW031231)

Organism: Homo sapiens
Category: Metabolite Pathway / Metabolic

## Summary
Phosphatidylethanolamines (PE) are a class of phospholipids that incorporate a phosphoric acid headgroup into a diacylglycerol backbone. They are the second most abundant phospholipid in eukaryotic cell membranes, and contrary to phosphatidylcholine, it is concentrated with phosphatidylserine in the cell membrane's inner leaflet. In Homo sapiens, there exist two phosphatidylethanolamine biosynthesis pathways. In the visualization, all enzymes that are dark green in colour are membrane-localized. The first pathway synthesizes phosphatidylethanolamine from ethanolamine via the Kennedy pathway. First, the cytosol-localized enzyme choline/ethanolamine kinase catalyzes the conversion of choline into phosphocholine. Second, choline-phosphate cytidylyltransferase, localized to the endoplasmic reticulum membrane, catalyzes the conversion of phosphocholine to CDP-choline. Last, choline/ethanolaminephosphotransferase catalyzes phosphatidylcholine biosynthesis from CDP-choline. It requires either magnesium or manganese ions as cofactors. Phosphatidylethanolamine is also synthesized from phosphatidylserine at the mitochondrial inner membrane by phosphatidylserine decarboxylase. Phosphatidylserine, itself, is synthesized using a base-exchange reaction with phosphatidylcholine. This reaction is catalyzed by phosphatidylserine synthase which is located in the endoplasmic reticulum membrane.

## Reactions and transport
1. Ethanolamine + Adenosine triphosphate => Adenosine diphosphate + Hydrogen Ion + O-Phosphoethanolamine; enzyme: Choline kinase alpha (CHKA); EC 2.7.1.82
2. Cytidine triphosphate + O-Phosphoethanolamine => CDP-Ethanolamine + Pyrophosphate; enzyme: Ethanolamine-phosphate cytidylyltransferase (PCYT2); EC 2.7.7.14
3. DG(9D3/11D3/0:0) + CDP-Ethanolamine => Cytidine monophosphate + PE(9D3/11D3); enzyme: Choline/ethanolaminephosphotransferase 1 (CEPT1)
4. PC(9D3/11D3) + L-Serine => Choline + PS(9D3/11D3); enzyme: Phosphatidylserine synthase 1 (PTDSS1); EC 2.7.8.-
5. PS(9D3/11D3) => PE(9D3/11D3) + Carbon dioxide; enzyme: Phosphatidylserine decarboxylase proenzyme (PISD)

## Linked pathways
Phosphatidylcholine Biosynthesis via PC(9D3/11D3)

## Proteins
Phosphatidylserine synthase 1 (PTDSS1, P48651); Phosphatidylserine decarboxylase proenzyme (PISD, Q9UG56); Ethanolamine-phosphate cytidylyltransferase (PCYT2, Q99447); Choline/ethanolaminephosphotransferase 1 (CEPT1, Q9Y6K0); Choline kinase alpha (CHKA, P35790)

## Metabolites
Adenosine diphosphate; Adenosine triphosphate; CDP-Ethanolamine; Carbon dioxide; Choline; Cytidine monophosphate; Cytidine triphosphate; DG(9D3/11D3/0:0); Ethanolamine; Hydrogen Ion; L-Serine; O-Phosphoethanolamine; PC(9D3/11D3); PE(9D3/11D3); PS(9D3/11D3); Pyrophosphate

## References
PMID 22791820, PMID 10893425, PMID 19915674, PMID 1618328, PMID 16554811, PMID 15489334, PMID 9083101, PMID 14702039